Pathway figure: Unravelling the myth surrounding sterol biosynthesis as plausible target for drug design against leishmaniasis
Paper: Unravelling the myth surrounding sterol biosynthesis as plausible target for drug design against leishmaniasis. Patrick O. Sakyi, et al. J Parasit Dis. 2021 Dec;45(4):1152-1171. PMC8556451, F2

Caption: Enzyme catalyzed sterol biosynthetic pathway reactions leading to the formation of ergosterol and cholesterol in Leishmania and human, respectively. Enzymes required in each step of the reaction comprised HMGS, 3-Hydroxy-3-methyl-glutaryl-coenzyme A synthase; HMGR, 3-Hydroxy-3-methyl-glutaryl-coenzyme A reductase; FPPS, Farnesyl-pyrophosphate synthase; SQS, Squalene synthase; SQE, Squalene epoxidase; LSO, Lanosterol oxidase; CYP51, Sterol 14alpha-demethylase Cytochrome P450; 24-SMT, Δ24 Sterol methyltransferase; 24-SR, Sterol C-24 reductase; Emopamil-Binding Protein (EBP), Sterol Δ8(7) – isomerase; SC5DL, Sterol C-5 desaturase; and DHCR7, Sterol- Δ7-reductase
